A KEGG ortholog group

Functional classification
- KEGG Orthology (KO) > Brite Hierarchies > Protein families: metabolism > Peptidases and inhibitors
- Enzymes > 3. Hydrolases > 3.4  Acting on peptide bonds (peptidases) > 3.4.24  Metalloendopeptidases > 3.4.24.77  this ortholog
- Peptidases and inhibitors > Metallo peptidases > Family M7: snapalysin family

Name of this ortholog: snapalysin
KEGG ortholog K01416
Symbol: snpA
EC: 3.4.24.77

References
- Lichenstein HS et al. Cloning and characterization of a gene encoding extracellular metalloprotease from Streptomyces lividans. Gene 111:125-30 (1992) PMID:1547948
